Bile acids are synthesized in the liver from cholesterol by two metabolic pathways known as the neutral (or classical) and the acidic (alternative) pathways
Bile Acids Activated Receptors Regulate Innate Immunity. Stefano Fiorucci, et al. Front Immunol. 2018;9:1853. PMC6099188, Figure 1

(A) Bile acids are synthesized in the liver from cholesterol by two metabolic pathways known as the neutral (or classical) and the acidic (alternative) pathways. In the classical pathway, cholesterol is metabolized to 7α-hydroxycholesterol by cholesterol 7α-hydroxylase (CYP7A1) and then to cholic acid (CA) by sterol 12α-hydroxylase (CYP8A1) or to chenodeoxycholic acid (CDCA) by mitochondrial sterol 27-hydroxylase (CYP27A1). On the other hand, in the acidic pathway, CYP27A1 converts cholesterol into 27-hydroxycholesterol which is then metabolized by 25-hydroxycholesterol 7α-hydroxylase (CYP7B1) into CDCA. The two primary bile acids, CA and CDCA, are then secreted into bile ducts and transported to the intestine where they are respectively converted by microbial bile salt hydrolases, an enzyme expressed predominantly by Bacteroides, Clostridium, Lactobacillus, and Bifidobacteria, and by a bacterial 7α-dehydroxylase, mainly expressed by Clostridium and Eubacterium, in deoxycholic acid (DCA) and in lithocholic acid (LCA) called secondary bile acids. (B) Bile acid metabolism in liver cells and adaptive changes activated in cholestasis by Farnesoid-X-Receptor (FXR). Na+-taurocholate cotransporting polypeptide (NTCP) is a basolateral transporter that allow uptake of bile acids (CA, CDCA, DCA, and LCA) by hepatocytes. Primary and secondary bile acids are then amidated with glycine or taurine by bile acid-CoA:amino acid N-acyltransferase (BAAT) or bile acyl CoA synthetase and then secreted again into bile ducts through the apical transporters bile salt export pump (BSEP), multidrug resistance-associated protein 2, and multidrug resistance protein 2 and 3. Alternatively, an outflow occurs via the basolateral transporters MRP4 and organic solute transporter α/β (OST α/β). The main regulatory mechanism in this pathway is contributed by the FXR which, once activated by its endogenous ligand CDCA, represses the transcription of CYP7A1 through the small heterodimer partner (SHP), thus inhibiting the classical pathway of bile acids synthesis. Furthermore, the activation of FXR up-regulates the transporters OSTα/β, MRP1, and BSEP, and down-regulates NTCP, promoting the bile acids export. (C,D) Activation of intestinal FXR on enterocytes causes the release of fibroblasts growth factor (FGF)-15 (FGF-19 in humans) which binds to the FGF receptor 4 (FGF-R4) on hepatocytes and inhibits CYP7A1 transcription. Further on, in the intestine secondary bile acids cause a G-protein bile acid receptor 1-dependent release of glucagon-like peptide 1 (GLP-1) from intestinal “L” endocrine cells. GLP-1, in its turn, regulates insulin secretion by pancreatic β-cells.

Possible Homo sapiens genes, matched automatically to the figure's text: BAAT, GCA, CYP27A1, CYP8B1, CYP7B1, CYP7A1
